Hydroxyacetylaminofluorene
Rattus norvegicus, Comparative Toxicogenomics Database, MeSH D006881

Hydroxyacetylaminofluorene results in increased expression of protein:
- Abcb1b (PMID 22084566)
- Tp53 (PMID 9163691)

Hydroxyacetylaminofluorene results in increased expression of mRNA:
- Abcb1b (PMID 22084566)

Effects on cell and tissue processes:
- Hydroxyacetylaminofluorene results in increased DNA catabolic process, in Hepatocytes, Cell Line, Tumor (PMID 6337737)
